Prenylcysteine oxidase-like (gene PCYOX1L, UniProt Q8NBM8, HMDBP08284, locus 5q32)

Organism: Homo sapiens
EC: 1.8.3.5
Location: Secreted
General function: Involved in oxidoreductase activity, acting on a sulfur group of donors, oxygen as acceptor
Specific function: Probable oxidoreductase
Domains: Prenylcys_lyase (PF07156)

Associated metabolites:
FAD

Gene Ontology:
Function: catalytic activity; oxidoreductase activity, acting on a sulfur group of donors, oxygen as acceptor; oxidoreductase activity, acting on a sulfur group of donors; oxidoreductase activity
Process: prenylcysteine catabolic process; prenylcysteine metabolic process; cellular amino acid derivative metabolic process; cellular amino acid and derivative metabolic process; oxidation reduction; cellular metabolic process; metabolic process

References:
PMID 15489334, PMID 17974005, PMID 15340161, PMID 16303743, PMID 15372022